sushi domain-containing protein 6
KEGG ortholog K23824
Symbol: SUSD6

## Functional classification
  KEGG Orthology (KO) > Brite Hierarchies > Protein families: signaling and cellular processes > Domain-containing proteins not elsewhere classified
  Domain-containing proteins not elsewhere classified > Other domain-containing proteins > Sushi domain-containing proteins

## Genes in model organisms
  Homo sapiens (human): SUSD6
  Mus musculus (house mouse): Susd6
  Rattus norvegicus (rat): Susd6
  Danio rerio (zebrafish): susd6, zgc:152863

## References
  Polato F et al. DRAGO (KIAA0247), a new DNA damage-responsive, p53-inducible gene that cooperates with p53 as oncosuppressor. [Corrected]. J Natl Cancer Inst 106:dju053 (2014) PMID:24652652
